MNXR160331: Delta 4 desaturase (16:1(9Z)/22:6(4Z,7Z,10Z,13Z,16Z,19Z))(PC sn-2)

Reaction: Phosphatidylcholine(16:1(9Z)/22:5(7Z,10Z,13Z,16Z,19Z)) (MNXM1093745) + 2 NADH (MNXM10) + 2 Ferricytochrome b5 (MNXM726596) + O2 (MNXM735438) = Phosphatidylcholine(16:1(9Z)/22:6(4Z,7Z,10Z,13Z,16Z,19Z)) (MNXM1093746) + 2 Ferrocytochrome b5 (MNXM726614) + 2 NAD(+) (MNXM8) + 2 H2O (WATER)
Not balanced or not checked.
Compounds:
- Phosphatidylcholine(16:1(9Z)/22:5(7Z,10Z,13Z,16Z,19Z)) (MNXM1093745; biggM:pc1619Z225n3)
- NADH (MNXM10; chebi:57945), C21H27N7O14P2, charge -2, SMILES NC(=O)C1=CN([C@@H]2O[C@H](COP(=O)([O-])OP(=O)([O-])OC[C@H]3O[C@@H](N4C=NC5=C4N=CN=C5N)[C@H](O)[C@@H]3O)[C@@H](O)[C@H]2O)C=CC1
- Ferricytochrome b5 (MNXM726596; biggM:ficytb5)
- O2 (MNXM735438; chebi:15379), O2, charge 0, SMILES O=O
- Phosphatidylcholine(16:1(9Z)/22:6(4Z,7Z,10Z,13Z,16Z,19Z)) (MNXM1093746; biggM:pc1619Z226n3)
- Ferrocytochrome b5 (MNXM726614; biggM:focytb5)
- NAD(+) (MNXM8; chebi:57540), C21H26N7O14P2, charge -1, SMILES NC(=O)C1=CC=C[N+]([C@@H]2O[C@H](COP(=O)([O-])OP(=O)([O-])OC[C@H]3O[C@@H](N4C=NC5=C4N=CN=C5N)[C@H](O)[C@@H]3O)[C@@H](O)[C@H]2O)=C1
- H2O (WATER; mnx:WATER), H2O, charge 0, SMILES [H]O[H]

The same reaction in each source database:
- BiGG PCD4DS_HDE_DHA_sn2_c (Delta 4 desaturase (16:1(9Z)/22:6(4Z,7Z,10Z,13Z,16Z,19Z))(PC sn-2)): 2 H2O H2O + 2 Nicotinamide adenine dinucleotide + 2 Ferrocytochrome b5 + Phosphatidylcholine(16:1(9Z)/22:6(4Z,7Z,10Z,13Z,16Z,19Z)) = 2 Nicotinamide adenine dinucleotide - reduced + O2 O2 + 2 Ferricytochrome b5 + Phosphatidylcholine(16:1(9Z)/22:5(7Z,10Z,13Z,16Z,19Z))
